SOD3 (Homo sapiens): relations recorded in PathBank
These relations were computed from reaction records, so a cited paper may support only one of the underlying steps.

SOD3 catalyses a step that follows the step catalysed by ALDH1B1; ALDH2; CA1; DLD; HADH; HADHA; HADHB; HSD17B10; HSD17B3; MDH1; MDH2; ME1.
SOD3 catalyses a step that precedes the step catalysed by GPX1 [PMID 5549561, 8204670, 16087389].